UAF30 (SGD:S000005821)
GO-CAM causal activity model. Organism: Saccharomyces cerevisiae S288C.

Annotated activities:
- UAF30 has RNA polymerase I cis-regulatory region sequence-specific DNA binding [PMID 18451108]
- UAF30 has RNA polymerase I general transcription initiation factor activity [PMID 18765638]
- UAF30 acts in chromatin organization [PMID 20154141]
- UAF30 acts in nucleolar large rRNA transcription by RNA polymerase I [PMID 18765638]
Other statements:
- UAF30 (located in nucleolus) [PMID 22362748]
- UAF30 (part of RNA polymerase I upstream activating factor complex) [PMID 11500378]